TRNA modification in Xylella fastidiosa (strain Temecula1 / ATCC 700964)

Class: tRNA modification

Member: tRNA-cytidine(32) 2-sulfurtransferase, gene ttcA (PD_1573), UniProt Q87B85, EC 2.8.1.-
  cytidine(32) in tRNA + S-sulfanyl-L-cysteinyl-[cysteine desulfurase] + AH2 + ATP => 2-thiocytidine(32) in tRNA + L-cysteinyl-[cysteine desulfurase] + A + AMP + diphosphate + H(+) [RHEA:57048]
  Cofactors: Mg(2+), [4Fe-4S] cluster
  Location: Cytoplasm
  Evidence for the pathway: by sequence model
